SELE: pathway-derived functional interactions
Reactome functional interaction network. Organism: Homo sapiens.

SELE is acted on by [expression control] ATF2, ATF3, JUN, NFKB1, RELA, RELB, STAT6.
SELE is functionally linked, without direction, to [same complex, shared input] CD44, GLG1, SELPLG, SPN.